Reaction: H2O + Maltopentaose <-> beta-Maltose + Maltotriose (SABIO-RK)
MetaNetX Reaction: MNXR132338

Bacillus cereus: beta-amylase (EC 3.2.1.2).
  - Maltopentaose + H2O => Maltotriose + beta-Maltose; recombinant; pH 7, 25 °C; kcat/Km(Maltopentaose) 9.12e+05 M^-1 s^-1, kcat 930 s^-1, Km(Maltopentaose) 0.00102 M
Also curated for: Bacillus cereus EC 3.2.1.2 beta-amylase (PMID 8987540).